6-chrysenamine
Rattus norvegicus, Comparative Toxicogenomics Database, MeSH C100101

Interactions in context:
- 6-chrysenamine inhibits the reaction [Tetrachlorodibenzodioxin binds to AHR protein] (PMID 3005314)
- 6-chrysenamine results in increased expression of and results in increased activity of CYP1A1 protein (PMID 15598702)
